endomorphin 2
Mus musculus, Comparative Toxicogenomics Database, MeSH C105294

Interactions in context:
- [OPRM1 protein co-treated with endomorphin 2] results in increased activity of ARRB2 protein (PMID 27556704)
